# alpha-Zearalenol
KEGG compound C14750
Also called: trans-Zearalenol

## Properties
- Formula: C18H24O5
- Exact mass: 320.1624
- Mol weight: 320.38

## Classification
- Lipids > PK  Polyketides > PK04 Macrolides and lactone polyketides
- Natural toxins > Fungal toxins > Mycotoxins > Others

## Cross-references
- CAS: 36455-72-8
- PubChem: 17395748
- PDB-CCD: 36J[PDBj]
- NIKKAJI: J126.257B
